protopine 6-monooxygenase
EC 1.14.14.98
Class: Oxidoreductases > Acting on paired donors, with incorporation or reduction of molecular oxygen > With reduced flavin or flavoprotein as one donor, and incorporation of one atom of oxygen into the other donor
Systematic name: protopine,[reduced NADPH---hemoprotein reductase]:oxygen oxidoreductase (6-hydroxylating)
Also called: protopine 6-hydroxylase; CYP82N2 (gene name)

Reaction
protopine + [reduced NADPH---hemoprotein reductase] + O2 = 6-hydroxyprotopine + [oxidized NADPH---hemoprotein reductase] + H2O

Reactions in KEGG
Protopine + [Reduced NADPH---hemoprotein reductase] + Oxygen <=> 6-Hydroxyprotopine + [Oxidized NADPH---hemoprotein reductase] + H2O (R04699)

Substrates
protopine; [reduced NADPH---hemoprotein reductase]; O2

Products
6-hydroxyprotopine; [oxidized NADPH---hemoprotein reductase]; H2O

Pathways
Isoquinoline alkaloid biosynthesis (map00950)
Metabolic pathways (map01100)
Biosynthesis of secondary metabolites (map01110)

Comment
A cytochrome P-450 (heme-thiolate) protein involved in benzophenanthridine alkaloid synthesis in higher plants.

Orthologs
protopine 6-monooxygenase (CYP82N2_3, K21693)

History
EC 1.14.14.98 created 1999 as EC 1.14.13.55, transferred 2018 to EC 1.14.14.98

References
Tanahashi T and Zenk MH. Elicitor induction and characterization of microsomal protopine-6-hydroxylase, the central enzyme in benzophenanthridine alkaloid biosynthesis. Phytochemistry 29:1113-1122 (1990)
Takemura T et al. Molecular cloning and characterization of a cytochrome P450 in sanguinarine biosynthesis from Eschscholzia californica cells. Phytochemistry 91:100-8 (2013) PMID:22421633
